Reaction: L-Arginine + NAD+ <-> Nicotinamide + N(omega)-(ADP-D-ribosyl)-L-arginine (SABIO-RK)

Mus musculus: NAD+---protein-arginine ADP-ribosyltransferase (EC 2.4.2.31), Art2a (P17981). Source: Mouse T-cell antigen rt6.1 has thiol-dependent NAD glycohydrolase activity (PMID 11011142).
  L-Arginine + NAD+ => N(omega)-(ADP-D-ribosyl)-L-arginine + Nicotinamide; tissue spleen; cofactor 1,4-Dithiothreitol; rate law Michaelis-Menten; recombinant; 37 °C; Km(NAD+) 0.0005 ± 9e-05 M, Vmax 3.417e-06 ± 8.611e-07 mol s^-1 g^-1, concentration(L-Arginine) 0.01 M, concentration(1,4-Dithiothreitol) 2e-05 M, concentration(unknown compound) 0.023 mg/ml, Vmax/Km(NAD+) 0.006833 l g^-1 s^-1
  NAD+ + L-Arginine => Nicotinamide + N(omega)-(ADP-D-ribosyl)-L-arginine; tissue spleen; cofactor 1,4-Dithiothreitol; rate law Michaelis-Menten; recombinant; 37 °C; Vmax 4.417e-05 ± 8.889e-06 mol s^-1 g^-1, concentration(1,4-Dithiothreitol) 0.002 M, concentration(L-Arginine) 0.01 M, concentration(unknown compound) 0.0032 mg/ml, Vmax/Km(NAD+) 0.1078 l g^-1 s^-1, Km(NAD+) 0.00041 ± 1e-05 M
  NAD+ + L-Arginine => N(omega)-(ADP-D-ribosyl)-L-arginine + Nicotinamide; tissue spleen; cofactor 1,4-Dithiothreitol; rate law Michaelis-Menten; recombinant; 37 °C; concentration(NAD+) 0.0005 M, Km(L-Arginine) 0.0012 ± 0.0014 M, concentration(unknown compound) 0.023 mg/ml, concentration(1,4-Dithiothreitol) 2e-05 M, Vmax 1.889e-06 ± 2.778e-07 mol s^-1 g^-1, Vmax/Km(L-Arginine) 0.001583 l g^-1 s^-1
  L-Arginine + NAD+ => N(omega)-(ADP-D-ribosyl)-L-arginine + Nicotinamide; tissue spleen; cofactor 1,4-Dithiothreitol; rate law Michaelis-Menten; recombinant; 37 °C; concentration(NAD+) 0.0005 M, Km(L-Arginine) 0.00059 ± 3e-05 M, Vmax/Km(L-Arginine) 0.03639 l g^-1 s^-1, concentration(1,4-Dithiothreitol) 0.002 M, concentration(unknown compound) 0.0032 mg/ml, Vmax 2.139e-05 ± 5.556e-06 mol s^-1 g^-1